PSA1 (SGD:S000002213)
GO-CAM causal activity model. Organism: Saccharomyces cerevisiae S288C.

Annotated activities:
- PSA1 has mannose-1-phosphate guanylyltransferase (GTP) activity [direct assay: PMID 9195935]
- PSA1 acts in cell wall mannoprotein biosynthetic process [mutant phenotype: PMID 11055399]
- PSA1 acts in GDP-mannose biosynthetic process [mutant phenotype: PMID 9195935]
- PSA1 acts in glycoprotein biosynthetic process [mutant phenotype: PMID 9195935]
Other statements:
- PSA1 (located in cytoplasm) [high throughput direct assay: PMID 14562095]
- mannose-1-phosphate guanylyltransferase (GTP) activity